Brsk2 (MGI:MGI:1923020)
Organism: Mus musculus
Type: Gene Ontology causal activity model

Annotated activities:
- Brsk2 acts causally upstream of or within neuron projection morphogenesis (occurs in hippocampus; occurs in neuron) [genetic interaction: PMID 20026642]
- Brsk2 acts causally upstream of or within establishment of cell polarity (occurs in hippocampus; occurs in CNS neuron (sensu Vertebrata)) [genetic interaction: PMID 15705853]
- Brsk2 acts causally upstream of or within neuron differentiation (occurs in cerebral cortex; results in acquisition of features of CNS neuron (sensu Vertebrata)) [genetic interaction: PMID 15705853]
- Brsk2 acts causally upstream of or within peptidyl-serine phosphorylation [direct assay: PMID 20026642]
- Brsk2 acts causally upstream of or within neuron differentiation (occurs in hippocampus; results in acquisition of features of CNS neuron (sensu Vertebrata)) [genetic interaction: PMID 15705853]
- Brsk2 acts causally upstream of or within establishment of cell polarity (occurs in cerebral cortex; occurs in CNS neuron (sensu Vertebrata)) [genetic interaction: PMID 15705853]
- Brsk2 has protein binding; input Wee1 [physical interaction: PMID 20026642]
- Brsk2 has protein binding; input Brsk1 [physical interaction: PMID 20026642]
- Brsk2 has protein serine/threonine kinase activity; input Wee1 [direct assay: PMID 20026642]
Other statements:
- neuron projection morphogenesis (occurs in hippocampus) [genetic interaction: PMID 20026642]